MNXR185902: reaction in the MetaNetX namespace

Reaction: a reduced two electron carrier (MNXM36) + O2 (MNXM735438) + 4-hydroxyzeaxanthin (MNXM818637) = 4,4-dihydroxyzeaxanthin (MNXM818638) + Acceptor (MNXM8975) + H2O (WATER)
Not balanced or not checked.
Compounds:
- a reduced two electron carrier (MNXM36; metacycM:Donor-H2), H4*, charge 0, SMILES [H][*]([H])([H])[H]
- O2 (MNXM735438; chebi:15379), O2, charge 0, SMILES O=O
- 4-hydroxyzeaxanthin (MNXM818637; metacycM:CPD-20422), C40H56O3, charge 0, SMILES CC1=C(/C=C/C(C)=C/C=C/C(C)=C/C=C/C=C(C)/C=C/C=C(C)/C=C/C2=C(C)C(O)[C@@H](O)CC2(C)C)C(C)(C)C[C@H](O)C1
- 4,4-dihydroxyzeaxanthin (MNXM818638; metacycM:CPD-20423), C40H56O4, charge 0, SMILES CC1=C(/C=C/C(C)=C/C=C/C(C)=C/C=C/C=C(C)/C=C/C=C(C)/C=C/C2=C(C)C(O)(O)[C@@H](O)CC2(C)C)C(C)(C)C[C@H](O)C1
- Acceptor (MNXM8975; keggC:C00028)
- H2O (WATER; mnx:WATER), H2O, charge 0, SMILES [H]O[H]

The same reaction in each source database:
- MetaCyc RXN-18962: 4-hydroxyzeaxanthin + dioxygen + a reduced two electron carrier => 4,4-dihydroxyzeaxanthin + H2O + an oxidized electron carrier
- ModelSEED rxn44728: O2 + Donor-H2 + 4-hydroxyzeaxanthin = H2O + Acceptor + 4,4-dihydroxyzeaxanthin
